Text mining of the figure suggests these Homo sapiens genes: CD4, CD40, IL10, IL12B, IL12A, IFNE, MAPK8, RELB, REL, TGFB2, IL13, IL17A, TGFB1, MAPK3, IL6, RELA, NELFCD, IL22, MAPK10, TGFB3, NFKB1, NFKB2, MAPK1, CD40LG, IL23A, MAPK9, IL4, IL21

Caption: (A) Intercellular homeostatic signaling demonstrating; differentiation of CD4 T-cells in a context dependent manner; Regulation of mast cell activation by direct interaction e.g. through OX40 receptor; Activation of Mast cells and subsequent deactivation. And how these signaling cascades interact to stimulate neurons. The system is tightly controlled and regulated with numerous checkpoints.(B) Schematic representation of modulated immune system in CPPS. 1. We hypothesize that an initiating event, such as bacterial infection, drives prostatic epithelial cell damage and 2. Promotes secretion and activation of pro-inflammatory cytokines, chemokines and presentation of antigen via APCs 3. These signaling cascades result in CD4 T-cell activation which is initially of Th1-type (IFNgamma) but Th17 activation is also implicated in the pathway possibly at later stages of chronic pain development. 4. Data suggests a loss of IL-10 secreting suppressive T-regs and a skewing towards Th1/17 responses, this may be attributable to genetic polymorphisms regulating expression of these factors. 5. The loss of suppression of mast cells as a result of unchecked T-cell activation results in a positive feedback loop in the mast cell resulting in; 7. degranulation and releases of proteases such as tryptase, chymase and allergy mediators such as histamine., and 8. cytokine secretion (IL6, IL17, TNFa, IL6) resulting in recruitment of inflammatory cells. Together 7. and 8. can disrupt the Blood Brain Barrier, 9. and/or directly 10. demyelinate neurons. Taken together these processes result in 11. neuronal activation and sensitization. The mast cell mediates these events and positive feedback loops increase these processes through 6. Further epithelial cell damage, 12., is one consequence of such increased mast cell activity. Prostate antigens generated from damage to the epithelium in the presence of an activated CD4 T-cell response, with unchecked mast cell degranulation and increased numbers of CD8 Tcells can result in development of 13. autoimmunity, which only further exacerbates these mechanisms.
Paper: Immune mediators of chronic pelvic pain syndrome. Stephen F. Murphy, et al. Nat Rev Urol. ;11(5):259-269. PMC4986688
Pathway figure: Immune mediators of chronic pelvic pain syndrome
